Organism: Mycoplasmoides genitalium (strain ATCC 33530 / DSM 19775 / NCTC 10195 / G37) (Mycoplasma genitalium)

Sub-pathway: glycine from L-serine
Step 1 of 1: Serine hydroxymethyltransferase, gene glyA (MG394), UniProt P47634, EC 2.1.2.1
  (6R)-5,10-methylene-5,6,7,8-tetrahydrofolate + glycine + H2O = (6S)-5,6,7,8-tetrahydrofolate + L-serine [RHEA:15481]
  Cofactors: pyridoxal 5'-phosphate
  Location: Cytoplasm
  Evidence for the pathway: by sequence model

Pathway: glycine biosynthesis (amino-acid biosynthesis) in Mycoplasmoides genitalium (strain ATCC 33530 / DSM 19775 / NCTC 10195 / G37) (Mycoplasma genitalium).
